MNXR203626: reaction in the MetaNetX namespace

Reaction: reduced [NADPH--hemoprotein reductase] + isomotiol + O2 = oxidized [NADPH--hemoprotein reductase] + 2alpha-hydroxyisomotiol + H2O
Not balanced or not checked.

The same reaction in each source database:
- Rhea 82727: isomotiol + reduced [NADPH--hemoprotein reductase] + O2 = 2alpha-hydroxyisomotiol + oxidized [NADPH--hemoprotein reductase] + H2O + H(+)
